5,7-dibromoindole-3-carbonitrile synthase
KEGG ortholog K29228
Symbol: aetD

## Reactions catalysed
  5,7-Dibromo-L-tryptophan + Oxygen <=> 5,7-Dibromoindole-3-carbonitrile + Glycolate + H2O (R13747)

## Pathways
  Biosynthesis of various other secondary metabolites (map00997)
  Metabolic pathways (map01100)
  Biosynthesis of secondary metabolites (map01110)

## Modules
  Aetokthonotoxin biosynthesis, tryptophan => aetokthonotoxin (M01073)

## References
  Breinlinger S et al. Hunting the eagle killer: A cyanobacterial neurotoxin causes vacuolar myelinopathy. Science 371:371/6536/eaax9050 (2021) doi:10.1126/science.aax9050
  Adak S et al. From Tryptophan to Toxin: Nature's Convergent Biosynthetic Strategy to Aetokthonotoxin. J Am Chem Soc 144:2861-2866 (2022) doi:10.1021/jacs.1c12778
